Relations of Homo sapiens BOD1L2 in Comparative Toxicogenomics Database, through Pathway Commons
Gene-to-gene relations here were derived automatically, often by joining two papers through a shared chemical. They need not mean that one gene acts on the other.

BOD1L2 is affected by CGP 52608 [PMID 28238834]; butanal [PMID 26079696]; copper(II) sulfate [PMID 19549813].
BOD1L2 is in a complex with RORA.